EC 1.1.1.376, L-arabinose 1-dehydrogenase [NAD(P)+] (SABIO-RK enzyme)
Class: Oxidoreductases > Acting on the CH-OH group of donors > With NAD(+) or NADP(+) as acceptor

Reactions measured:
- NAD+ + L-Arabinose <-> NADH + H+ + L-Arabinono-1,4-lactone
- NADP+ + L-Arabinose <-> H+ + NADPH + L-Arabinono-1,4-lactone
- NADP+ + D-Galactose <-> H+ + NADPH + D-Galactono-1,4-lactone
- NAD+ + D-Galactose <-> NADH + H+ + D-Galactono-1,4-lactone
- NAD+ + D-Talose <-> NADH + H+ + D-Talono-1,4-lactone
- NADP+ + D-Talose <-> H+ + NADPH + D-Talono-1,4-lactone
- NADP+ + D-Xylose <-> H+ + NADPH + D-Xylonolactone
- NAD+ + D-Xylose <-> NADH + H+ + D-Xylonolactone